ETV2 (Homo sapiens): relations recorded in Comparative Toxicogenomics Database
This database curates links between chemicals and genes. Its gene-to-gene pairs are inferred by rule, often only because both genes are linked to the same chemical, so the cited papers may not show a direct effect.

ETV2 controls expression of CDH5; SPN.
ETV2 is affected by 5-fluorouracil [PMID 31404653]; BKM120 [PMID 36139627]; CGP 52608 [PMID 28238834]; Resveratrol [PMID 23557933]; benzo[a]pyrene [PMID 27901495, 31404653]; bisphenol A [PMID 27685785]; chlorpyrifos [PMID 31404653]; copper(II) sulfate [PMID 19549813]; digitonin [PMID 31404653]; mercury dichloride [PMID 31404653]; nickel sulfate [PMID 17382205]; sotorasib [PMID 36139627]; trametinib [PMID 36139627].
ETV2 is in a complex with RORA.